Curated chemical-gene interactions, Comparative Toxicogenomics Database
Organism: Mesocricetus auratus

Interactions in context:
- the compound inhibits the reaction [POMC protein modified form results in increased chemical synthesis of Adrenal Cortex Hormones] (PMID 2993719)

Compound: mevastatin (MeSH C012258)
